Organism: Homo sapiens
Source: HGNC, mainclass

Members (14):
1. CYP4A11, CYP4A22, CYP4B1, CYP4F11, CYP4F12, CYP4F2, CYP4F22, CYP4F3, CYP4F30P, CYP4F8, CYP4V2, CYP4X1, CYP4Z1, CYP4Z2P

Category: Cytochrome P450 family 4